Ribitol 5-phosphate (cpd00786) in ModelSEED biochemistry

formula C5H11O8P, charge -2, mass 231.0; SMILES O=P([O-])([O-])OC[C@@H](O)[C@@H](O)[C@@H](O)CO; InChIKey VJDOAZKNBQCAGE-LMVFSUKVSA-L

Synonyms: 5-O-phosphonato-D-ribitol; D-Ribitol 5-phosphate; D-ribitol 5-phosphate; D-ribitol 5-phosphate dianion; L-Ribitol 1-phosphate

KEGG C01068; MetaCyc CPD-372; ChEBI 57695

Formed in:
- H+ [inside] + Ribitol [outside] + PTSH-PHOSPHORYLATED [inside] <=> Ribitol 5-phosphate [inside] + Protein-Histidines [inside] (rxn58496)
Consumed in:
- NAD + Ribitol 5-phosphate <=> NADH + H+ + D-Ribulose5-phosphate (rxn01112, EC 1.1.1.137)
- NADP + Ribitol 5-phosphate <=> NADPH + H+ + D-Ribulose5-phosphate (rxn01113, EC 1.1.1.137, 1.1.1.405)
- CTP + H+ + Ribitol 5-phosphate <=> PPi + CDP-ribitol (rxn02089, EC 2.7.7.40)
- Ribitol 5-phosphate + NAD-P-OR-NOP <=> H+ + D-Ribulose5-phosphate + NADH-P-OR-NOP (rxn20778, EC 1.1.1.137)
- H2O + Ribitol 5-phosphate <=> Phosphate + Ribitol (rxn52483)